Data on one enzyme class from the literature (BRENDA) (part 18 of 23)
Reaction: triacylglycerol + H2O = diacylglycerol + a carboxylate
Substrates and products in Cupriavidus necator: 4-nitrophenyl palmitate + H2O -> 4-nitrophenol + palmitate [Lu 2013]; LipA is a non-specific lipase able to act at random for the complete breakdown of triacylglycerols [Lu 2013]
Cofactors in Cupriavidus necator: cofactors are not required for lipase activity [Lu 2013]
Metals and ions in Cupriavidus necator: Ca2+ (activates at 0.1 mM) [Lu 2013]; Mg2+ (activates at 0.1 mM) [Lu 2013]; Mn2+ (115% activity at 0.1 mM) [Lu 2013]
Activators (+) in Cupriavidus necator: Triton X-100 (586% activity at 0.001% (w/v) and 333% activity at 0.1% (w/v)) [Lu 2013]
Inhibitors (-) in Cupriavidus necator: Cu2+ (11% residual activity at 1 mM) [Lu 2013]; EDTA (15% residual activity at 1 mM) [Lu 2013]; EGTA (15% residual activity at 1 mM) [Lu 2013]; Fe2+ (18% residual activity at 1 mM) [Lu 2013]; Ni2+ (7% residual activity at 1 mM) [Lu 2013]; SDS (10% residual activity at 0.001% (v/v)) [Lu 2013]; Tween 40 (10% residual activity at 0.001% (v/v)) [Lu 2013]; Tween 60 (10% residual activity at 0.001% (v/v)) [Lu 2013]; Tween 80 (10% residual activity at 0.001% (v/v)) [Lu 2013]; Zn2+ (3% residual activity at 1 mM) [Lu 2013]
Localisation in Cupriavidus necator: extracellular [Lu 2013]
Subunits in Cupriavidus necator: x * 38600, calculated from amino acid sequence [Lu 2013]
Molecular weight in Cupriavidus necator: 38600 Da (x * 38600, calculated from amino acid sequence) [Lu 2013]
pH optimum in Cupriavidus necator: 7-8 (the enzyme is most active between pH 7.0 and 8.0 at room temperature) [Lu 2013]
Temperature optimum in Cupriavidus necator: 50 °C [Lu 2013]
Temperature range in Cupriavidus necator: 10-70 °C [Lu 2013]
Substrates and products in Rhodotorula mucilaginosa: specific for the primary position of the glycerides. Triglycerides with C18 are hydrolyzed in this order: C18:3, C18:2, C18:1, C18:0 [Muderhwa 1986]
Inhibitors (-) in Rhodotorula mucilaginosa: 4-Dimethylaminobenzaldehyde [Muderhwa 1986]; acetic acid [Muderhwa 1986]; Acetylacetone [Muderhwa 1986]; Ba2+ (slight) [Muderhwa 1986]; Co2+ (slight) [Muderhwa 1986]; Cu2+ (slight) [Muderhwa 1986]; Fe3+ (slight) [Muderhwa 1986]; Hg2+ [Muderhwa 1986]; iodoacetic acid [Muderhwa 1986]; L-Cys [Muderhwa 1986]; Mn2+ [Muderhwa 1986]; N-bromosuccinimide [Muderhwa 1986]; N-ethyl-5-phenylisoxazolium-3'-sulfonate [Muderhwa 1986]; NEM [Muderhwa 1986]; p-hydroxymercuribenzoate [Muderhwa 1986]; sodium cholate [Muderhwa 1986]; sodium lauryl sulfate [Muderhwa 1986]
Localisation in Rhodotorula mucilaginosa: extracellular [Muderhwa 1986]
Source tissue in Rhodotorula mucilaginosa: culture medium [Muderhwa 1986]
Molecular weight in Rhodotorula mucilaginosa: 21400 Da (lipase II, gel filtration) [Muderhwa 1986]; 176000 Da (lipase I, gel filtration) [Muderhwa 1986]
pH optimum in Rhodotorula mucilaginosa: 4 (lipase I) [Muderhwa 1986]; 7 (lipase II) [Muderhwa 1986]
Temperature optimum in Rhodotorula mucilaginosa: 45-50 °C [Muderhwa 1986]
Substrates and products in Thermosyntropha lipolytica: 4-nitrophenyl laurate + H2O -> 4-nitrophenol + laurate [Salameh 2007]; 4-nitrophenyl palmitate + H2O -> 4-nitrophenol + palmitate [Salameh 2007]; LipA and LipB exhibit high activity with long-chain fatty acid glycerides, yielding maximum activity with trioleate and, among the 4-nitrophenyl esters, with 4-nitrophenyl laurate, hydrolysis of glycerol ester bonds occurs at positions 1 and 3, tributyrin and tricaproin are poor substrates, overview [Salameh 2007]; triolein + H2O -> diolein + oleate [Salameh 2007]
Metals and ions in Thermosyntropha lipolytica: Ca2+ (both LipA and LipB contain one ion per monomeric enzyme unit, the enzyme activity is not affected by Ca2+ at 1-10 mM, 15% inhibition at 25 mM at pH 9.4-9.6) [Salameh 2007]; Mn2+ (both LipA and LipB contain one ion per monomeric enzyme unit, the addition of 1 mM MnCl2 to dialyzed enzyme preparations enhances the activities at 96°C of both LipA and LipB by 3fold and increases the durations of their thermal stability at 60°C and 75°C, respectively, by 4 h) [Salameh 2007]
Inhibitors (-) in Thermosyntropha lipolytica: Ca2+ (the enzyme activity is not affected by Ca2+ at 1-10 mM, 15% inhibition at 25 mM at pH 9.4-9.6) [Salameh 2007]; EDTA (complete inhibition at 10 mM) [Salameh 2007]; PMSF (complete inhibition at 10 mM) [Salameh 2007]
Specific activity in Thermosyntropha lipolytica: 13.4 µmol/min/mg (purified LipB) [Salameh 2007]; 14 µmol/min/mg (purified LipA) [Salameh 2007]
Localisation in Thermosyntropha lipolytica: extracellular (LipA and LipB) [Salameh 2007]
Source tissue in Thermosyntropha lipolytica: cell culture (optimal growth at pH 7.6 and 60°C, overview) [Salameh 2007]
Subunits in Thermosyntropha lipolytica: x * 50000, LipA, SDS-PAGE, x * 57000, LipB, SDS-PAGE [Salameh 2007]
Molecular weight in Thermosyntropha lipolytica: 50000 Da (x * 50000, LipA, SDS-PAGE, x * 57000, LipB, SDS-PAGE) [Salameh 2007]; 57000 Da (x * 50000, LipA, SDS-PAGE, x * 57000, LipB, SDS-PAGE) [Salameh 2007]
pH optimum in Thermosyntropha lipolytica: 8.2 (assay at, pH is determined at 25°C) [Salameh 2007]
Temperature optimum in Thermosyntropha lipolytica: 96 °C (about, LipA and LipB) [Salameh 2007]
Thermal stability in Thermosyntropha lipolytica: addition of 1 mM MnCl2 to dialyzed enzyme preparations increases the durations of their thermal stability at 60°C and 75°C, respectively, by 4 h [Salameh 2007]; 100 °C (LipA and LipB, at pH 8.0, determined at 25°C, retain 50% activity after 6 h and 2 h of incubation in presence of 2 M ammonium sulfate, respectively) [Salameh 2007]
Stability in Thermosyntropha lipolytica: 2 mM ammonium sulfate, bovine serum albumin at 2 mg/ml, or 40% v/v glycerol stabilize the cold-labile purified enzyme [Salameh 2007]
Storage in Thermosyntropha lipolytica: 0-4°C, purified LipA and LipB, irreversible loss of activity of both isozymes, after 24 h or when frozen in various buffers, including phosphate buffer, pH 8.0, determined at 25°C, bovine serum albumin at 2 mg/ml or 40% v/v glycerol stabilize the purified enzyme [Salameh 2007]
Purification in Thermosyntropha lipolytica: native LipA and LipB 140fold and 134fold, respectively, from cell culture supernatant by ammonium sulfate fractionation amd hydrophobic interaction chromatography to homogeneity [Salameh 2007]
Substrates and products in Saccharolobus solfataricus: 4-nitrophenyl butanoate + H2O -> 4-nitrophenol + butanoate [Choi 2016]; 4-nitrophenyl caprate + H2O -> 4-nitrophenol + caprate [Choi 2016]; 4-nitrophenyl palmitate + H2O -> 4-nitrophenol + palmitate (product: best substrate) [Choi 2016]; enzyme shows broad substrate specificity, exhibiting carboxylesterase activity towards short-chain acyl esters and lipase activity toward long-chain acyl esters including triacylglycerols regardless of saturated and unsaturated fatty acids [Choi 2016]; triolein + 3 H2O -> glycerol + 3 oleate (product: enzyme can hydrolyze all positions of the ester bonds in triolein) [Choi 2016]
Inhibitors (-) in Saccharolobus solfataricus: 4-chloromercuribenzoate (5 mM, 51% residual activity) [Choi 2016]; diethyl dicarbonate (0.5 mM, 15% residual activity) [Choi 2016]; eserine (5 mM, 8% residual activity) [Choi 2016]; phenylmethylsulfonyl fluoride (0.5 mM, 46% residual activity) [Choi 2016]
KM in Saccharolobus solfataricus: 0.0241 mM for 4-nitrophenyl palmitate (pH 6.0, 70°C) [Choi 2016]; 0.0466 mM for 4-nitrophenyl caprate (pH 6.0, 70°C) [Choi 2016]; 0.129 mM for 4-nitrophenyl butanoate (pH 6.0, 70°C) [Choi 2016]
kcat in Saccharolobus solfataricus: 1135 s-1 for 4-nitrophenyl butanoate (pH 6.0, 70°C) [Choi 2016]; 1576 s-1 for 4-nitrophenyl caprate (pH 6.0, 70°C) [Choi 2016]; 2252 s-1 for 4-nitrophenyl palmitate (pH 6.0, 70°C) [Choi 2016]
kcat/KM in Saccharolobus solfataricus: 8800 mM-1 s-1 for 4-nitrophenyl butanoate (pH 6.0, 70°C) [Choi 2016]; 33800 mM-1 s-1 for 4-nitrophenyl caprate (pH 6.0, 70°C) [Choi 2016]; 93400 mM-1 s-1 for 4-nitrophenyl palmitate (pH 6.0, 70°C) [Choi 2016]
Specific activity in Saccharolobus solfataricus: 2108 µmol/min/mg (pH 6.0, 70°C) [Choi 2016]
Subunits in Saccharolobus solfataricus: monomer (1 * 45000, SDS-PAGE) [Choi 2016]
Molecular weight in Saccharolobus solfataricus: 45000 Da (1 * 45000, SDS-PAGE) [Choi 2016]
pH optimum in Saccharolobus solfataricus: 6 [Choi 2016]
Temperature optimum in Saccharolobus solfataricus: 98 °C (substrate 4-nitrophenyl palmitate) [Choi 2016]
Thermal stability in Saccharolobus solfataricus: 50 °C (stable up to 120 h) [Choi 2016]; 80 °C (120 h, 50% residual activity) [Choi 2016]
Natural substrates and products in Solanum lycopersicum: the enzyme probably is involved in fat mobilization during seed germination [Matsui 2004]
Substrates and products in Solanum lycopersicum: substrate specificity, the enzyme catalyzes hydrolysis of triacylglycerides with long fatty acid chains, low activity with tripalmitin and tristearin, no activity with tributyrin and triacetate, phosphatidylcholine and monogalactosyldiacylglycerol are poor substrates [Matsui 2004]; tricaprylin + H2O -> dicaprylin + caprylate [Matsui 2004]; triolein + H2O -> diolein + oleate [Matsui 2004]; tripalmitin + H2O -> dipalmitin + palmitate (low activity) [Matsui 2004]; tristearin + H2O -> distearin + stearate (low activity) [Matsui 2004]
Localisation in Solanum lycopersicum: no enzyme in the oil body fraction [Matsui 2004]; soluble [Matsui 2004]
Source tissue in Solanum lycopersicum: cotyledon (high expression level) [Matsui 2004]; flower (low expression level) [Matsui 2004]; fruit (low expression level) [Matsui 2004]; hypocotyl [Matsui 2004]; no enzyme expression in root [Matsui 2004]; seed (high increase in enzyme expression during germination) [Matsui 2004]; seedling (maximum activity 4 days after germination) [Matsui 2004]
Subunits in Solanum lycopersicum: x * 47500, recombinant His-tagged enzyme, SDS-PAGE [Matsui 2004]
Molecular weight in Solanum lycopersicum: 47500 Da (x * 47500, recombinant His-tagged enzyme, SDS-PAGE) [Matsui 2004]
pH optimum in Solanum lycopersicum: 8 (recombinant enzyme) [Matsui 2004]
pH range in Solanum lycopersicum: activity profile of the recombinant His-tagged enzyme [Matsui 2004]
Temperature optimum in Solanum lycopersicum: 25 °C (assay at) [Matsui 2004]
Cloning in Solanum lycopersicum: DNA and amino acid sequence determination and analysis, expression of His-tagged enzyme in Escherichia coli, native enzyme partially by subcellular fractionation [Matsui 2004]
Purification in Solanum lycopersicum: recombinant His-tagged enzyme from Escherichia coli by Co2+ affinity chromatography [Matsui 2004]
Substrates and products in Staphylococcus simulans: enzyme hydrolyzes triacylglycerols without chain length specificity [Sayari 2001]; tributyrin + H2O -> dibutyrin + butyrate [Sayari 2001]; triolein + H2O -> diolein + oleate [Sayari 2001]; tripropionin + H2O -> dipropionin + propionate [Sayari 2001]
Metals and ions in Staphylococcus simulans: Ca2+ (activates 1.6fold, not required for expression of the enzyme, optimal at 3 mM) [Sayari 2001]; Ca2+ is not required to trigger the activity [Frikha 2008]; Zn2+ (contains zinc) [Frikha 2008]
Inhibitors (-) in Staphylococcus simulans: no inhibition by bile salts or amphiphilic proteins [Sayari 2001]
Specific activity in Staphylococcus simulans: 1100 µmol/min/mg (purified enzyme, substrate tributyrin, 3 mM CaCl2) [Sayari 2001]
Localisation in Staphylococcus simulans: extracellular (enzyme is secreted to the culture medium) [Sayari 2001]
Subunits in Staphylococcus simulans: tetramer (4 * 45000, SDS-PAGE) [Sayari 2001]
Molecular weight in Staphylococcus simulans: 45000 Da (4 * 45000, SDS-PAGE) [Sayari 2001]; 158000 Da (gel filtration) [Sayari 2001]
pH optimum in Staphylococcus simulans: 8.5 [Sayari 2001, Frikha 2008]
Temperature optimum in Staphylococcus simulans: 37 °C [Sayari 2001, Frikha 2008]
pH stability in Staphylococcus simulans: 4-9 [Frikha 2008]
Thermal stability in Staphylococcus simulans: 60 °C (inactivation after a few min) [Sayari 2001]; 42 °C (stable at temperatures lower than 42°C) [Frikha 2008]
Cloning in Staphylococcus simulans: DNA and amino acid sequence determination, analysis, expression in Escherichia coli DH5alpha [Sayari 2001]
Purification in Staphylococcus simulans: 397fold, to homogeneity from culture supernatant [Sayari 2001]
Substrates and products in Hyalomma dromedarii: triolein + H2O -> diolein + oleate (olive oil) [Fahmy 2004]
Metals and ions in Hyalomma dromedarii: the enzyme is not affected by Mg2+ at 1 mM [Fahmy 2004]
Inhibitors (-) in Hyalomma dromedarii: 4-hydroxymercuribenzoate (competitive inhibition of LIII, 60% inhibition at 5 mM) [Fahmy 2004]; Ca2+ (50% inhibition at 1 mM) [Fahmy 2004]; DTNB (competitive inhibition of LIII, 30% inhibition at 5 mM) [Fahmy 2004]; Fe3+ (68% inhibition at 1 mM) [Fahmy 2004]; Hg2+ (75% inhibition at 1 mM) [Fahmy 2004]; Li+ (56% inhibition at 1 mM) [Fahmy 2004]; Mn2+ (81% inhibition at 1 mM) [Fahmy 2004]; no inhibition by 2-mercaptoethanol, PMSF, and iodoacetamide [Fahmy 2004]; NEM (10% inhibition at 5 mM) [Fahmy 2004]; Ni2+ (86% inhibition at 1 mM) [Fahmy 2004]; Zn2+ (98% inhibition at 1 mM) [Fahmy 2004]
Ki in Hyalomma dromedarii: 0.2 mM for 4-hydroxymercuribenzoate (pH 8.0, 37°C) [Fahmy 2004]; 0.25 mM for DTNB (pH 8.0, 37°C) [Fahmy 2004]
Specific activity in Hyalomma dromedarii: 0.063 µmol/min/mg (partially purified enzyme) [Fahmy 2004]
Source tissue in Hyalomma dromedarii: embryo (the enzyme activity changes during embryogenesis) [Fahmy 2004]
pH optimum in Hyalomma dromedarii: 8 [Fahmy 2004]
Temperature optimum in Hyalomma dromedarii: 40 °C [Fahmy 2004]
Thermal stability in Hyalomma dromedarii: 70 °C (loss of 53% activity after 15 min) [Fahmy 2004]; 90 °C (15 min, inactivation) [Fahmy 2004]
Purification in Hyalomma dromedarii: native enzyme partially by ion exchange chromatography, separation from esterases [Fahmy 2004]
Substrates and products in Staphylococcus warneri: 1,2-dioctanoyl-sn-glycero-3-phosphocholine + H2O -> ? [van Kampen 2001]; 1,2-dioctanoyl-sn-glycero-3-phosphoglycol + H2O -> ? [van Kampen 2001]; 2-hexandecanoylthio-ethane-1-phosphocholine + H2O -> ? [van Kampen 2001]; 4-nitrophenyl butyrate + H2O -> 4-nitrophenol + butyrate [van Kampen 2001]; substrate specificity, the enzyme strongly prefers short-chain substrates, the enzyme SWL2 also shows phospholipase activity [van Kampen 2001]; triolein + H2O -> diolein + oleate (low activity) [van Kampen 2001]
Metals and ions in Staphylococcus warneri: Ca2+ (required) [van Kampen 2001]
Inhibitors (-) in Staphylococcus warneri: EDTA (3% remaining activity at 5 mM) [van Kampen 2001]
Specific activity in Staphylococcus warneri: 14.4 µmol/min/mg (purified recombinant enzyme, substrate 2-hexandecanoylthio-ethane-1-phosphocholine) [van Kampen 2001]; 25 µmol/min/mg (purified recombinant enzyme, substrate 4-nitrophenyl butyrate) [van Kampen 2001]; 115 µmol/min/mg (purified recombinant enzyme, substrate 1,2-dioctanoyl-sn-glycero-3-phosphocholine) [van Kampen 2001]; 123 µmol/min/mg (purified recombinant enzyme, substrate 1,2-dioctanoyl-sn-glycero-3-phosphoglycol) [van Kampen 2001]
Localisation in Staphylococcus warneri: extracellular [van Kampen 2001]
Post-translational modification in Staphylococcus warneri: enzyme is organized as a prepro-protein [van Kampen 2001]
Subunits in Staphylococcus warneri: x * 45500, SDS-PAGE [van Kampen 2001]
Molecular weight in Staphylococcus warneri: 45500 Da (x * 45500, SDS-PAGE) [van Kampen 2001]
pH optimum in Staphylococcus warneri: 7 (about, broad optimum) [van Kampen 2001]
pH range in Staphylococcus warneri: 5.5-9 [van Kampen 2001]
Cloning in Staphylococcus warneri: DNA and amino acid sequence determination and analysis, expression of the N-terminally His-tagged mature enzyme in Escherichia coli DH5alpha [van Kampen 2001]
Purification in Staphylococcus warneri: recombinant His-tagged enzyme from Escherichia coli [van Kampen 2001]
Source tissue in Melopsittacus undulatus: abdominal adipose tissue [Nie 2009b]; cerebellum [Nie 2009b]; gizzard [Nie 2009b]; glandular stomach [Nie 2009b]; heart [Nie 2009b]; hypothalamus [Nie 2009b]; kidney [Nie 2009b]; leg muscle [Nie 2009b]; liver [Nie 2009b]; lung [Nie 2009b]; quantitative tissue expression analysis, overview [Nie 2009b]; ovary [Nie 2009b]; pectoral muscle [Nie 2009b]; pituitary gland [Nie 2009b]; small intestine [Nie 2009b]; spleen [Nie 2009b]; subcutaneous adipose tissue [Nie 2009b]; telencephalon [Nie 2009b]; testis [Nie 2009b]
Cloning in Melopsittacus undulatus: ATGL gene, DNA and amino acid sequence determination and analysis, phylogenetic and tissue expression analysis [Nie 2009b]
Substrates and products in Brassica napus: triarachidin + H2O -> arachidonic acid + ? [Hills 1988]; trieicosenoin + H2O -> ? [Hills 1988]; trierucin + H2O -> eicosanoic acid + ? [Hills 1988]; trilaurin + H2O -> lauric acid + ? [Hills 1988]; trilinolein + H2O -> linolic acid + ? [Hills 1988]; trilinolenein + H2O -> linolenic acid + ? [Hills 1988]; trimyristin + H2O -> myristic acid + ? [Hills 1988]; trioleoylglycerol + H2O -> oleic acid + ? [Hills 1988]; tripalmitin + H2O -> palmitic acid + ? [Hills 1988]; tristearin + H2O -> stearic acid + ? [Hills 1988]; the enzyme hydrolyzes triacylglycerols to fatty acids and glycerol, the fatty acids from the sn-1 or 3-positions are hydrolyzed first to yield 1,2(2,3)-diacylglycerols [Hills 1990]
Localisation in Brassica napus: lipid storage body [Hills 1988]; microsome [Hills 1988]
Source tissue in Brassica napus: seedling [Hills 1988]; cotyledon [Hills 1990]
Molecular weight in Brassica napus: 300000 Da (gel filtration) [Hills 1990]
pH optimum in Brassica napus: 7.5 (microsomal enzyme) [Hills 1988]; 9 (lipid-body enzyme) [Hills 1988]
pH range in Brassica napus: 6-10 (about 30% of maximal activity at pH 6.0 and at pH 10.0, enzyme from microsomal membrane, pH 6.0: about 55% of maximal activity of the enzyme from lipid bodies, pH 10.0: about 50% of maximal activity of the enzyme from lipid bodies) [Hills 1988]
Application in Brassica napus: synthesis (immobilized enzyme catalyzes the esterification of oleic acid with butanol dissolved in hexane) [Hills 1990]
Source tissue in Coturnix coturnix: abdominal adipose tissue [Nie 2009b]; gizzard [Nie 2009b]; glandular stomach [Nie 2009b]; heart [Nie 2009b]; hypothalamus [Nie 2009b]; kidney [Nie 2009b]; leg muscle [Nie 2009b]; liver [Nie 2009b]; lung [Nie 2009b]; quantitative tissue expression analysis, overview [Nie 2009b]; ovary [Nie 2009b]; pectoral muscle [Nie 2009b]; pituitary gland [Nie 2009b]; small intestine [Nie 2009b]; spleen [Nie 2009b]; subcutaneous adipose tissue [Nie 2009b]; telencephalon [Nie 2009b]; testis [Nie 2009b]
Cloning in Coturnix coturnix: ATGL gene, DNA and amino acid sequence determination and analysis, phylogenetic and tissue expression analysis [Nie 2009b]
Reaction and mechanism in Rhizopus japonicus: triacylglycerol + H2O = diacylglycerol + a carboxylate (the catalytic triad consists of Ser, His, and Asp residues, as for serine proteases) [Maruyama 2003]
Substrates and products in Rhizopus japonicus: tricaprin + H2O -> ? [Suzuki 1986]; tricaprylin + H2O -> ? [Suzuki 1986]; tripalmitin + H2O -> palmitic acid + ? [Suzuki 1986]; tristearin + H2O -> stearic acid + ? [Suzuki 1986]; enzyme does not possess protease activity and does not hydrolyze peptide bonds, no activity with N-benzoyl-L-tyrosine 4-nitroanilide [Maruyama 2003]; tributyrin + H2O -> dibutyrin + butyrate [Maruyama 2003]
Activators (+) in Rhizopus japonicus: albumin (0.01%, enhances activity between pH 3 and 8) [Suzuki 1986]
Subunits in Rhizopus japonicus: monomer (1 * 30000, SDS-PAGE) [Suzuki 1986]
Molecular weight in Rhizopus japonicus: 24000 Da (gel filtration) [Suzuki 1986]; 30000 Da (1 * 30000, SDS-PAGE) [Suzuki 1986]
pH optimum in Rhizopus japonicus: 5 [Suzuki 1986]; 7 (assay at) [Maruyama 2003]
pH range in Rhizopus japonicus: 3-7 (50% of maximal activity at pH 3 and 7) [Suzuki 1986]
Temperature optimum in Rhizopus japonicus: 25 °C (assay at) [Maruyama 2003]
Thermal stability in Rhizopus japonicus: 55 °C (30 min, 50% loss of activity) [Suzuki 1986]; 64 °C (30 min, in presence of substrates, 50% loss of activity) [Suzuki 1986]
Storage in Rhizopus japonicus: 4°C, stable for at least several months [Suzuki 1986]
Natural substrates and products in Arabidopsis thaliana: the enzyme is involved in but not essential for breakdoen of stored triacylglycerides during germination [El-Kouhen 2005]; triolein + H2O -> diolein + oleate [El-Kouhen 2005]
Substrates and products in Arabidopsis thaliana: 1,3-diolein + H2O -> 1-oleoyl-sn-glycerol + oleate (low activity) [El-Kouhen 2005]; no activity with olein, digalactosyldiacylglycerol, galactosyldiacylglycerol, phosphatidylcholine, and cholesterol oleate [El-Kouhen 2005]; tributyrin + H2O -> dibutyrin + butyrate (preferred substrate) [El-Kouhen 2005]; tricaprylin + H2O -> dicaprylin + caprylate (good substrate) [El-Kouhen 2005]; triolein + H2O -> diolein + oleate (low activity) [El-Kouhen 2005]
Specific activity in Arabidopsis thaliana: 45 µmol/min/mg (recombinant enzyme) [El-Kouhen 2005]
Source tissue in Arabidopsis thaliana: tissue expression analysis, no expression in leaf, flower, root, and silique [El-Kouhen 2005]; seed (germinating, highest activity at the first germination day) [El-Kouhen 2005]; seedling [El-Kouhen 2005]
Post-translational modification in Arabidopsis thaliana: glycoprotein (the enzyme contains 2 putative N-glycosylation sites) [El-Kouhen 2005]
Variants in Arabidopsis thaliana: construction of knockout mutant plants which do not show an altered phenotype during germination [El-Kouhen 2005]
Subunits in Arabidopsis thaliana: structure modelling [El-Kouhen 2005]
pH optimum in Arabidopsis thaliana: 6 (recombinant enzyme) [El-Kouhen 2005]
pH range in Arabidopsis thaliana: 4-7.5 (recombinant enzyme) [El-Kouhen 2005]
Cloning in Arabidopsis thaliana: gene lip1, amino acid sequence comparison, expression of His-tagged enzyme in Escherichia coli, expression in insect cells using the baculovirus system [El-Kouhen 2005]
Purification in Arabidopsis thaliana: recombinant His-tagged enzyme from Escherichia coli by nickel affinity chromatography [El-Kouhen 2005]
Substrates and products in Penicillium expansum: (R,S)-ibuprofen + 1-propanol -> (S)-ibuprofen n-propyl ester + (R)-ibuprofen (purified enzyme in a mixture of 1-propanol-isooctane in a ratio of 3:1, the conversion of racemic ibuprofen reaches 46% with very high enantioselectivity for production of the (S)-enantiomer) [Lianghua 2007]; 4-nitrophenyl palmitate + H2O -> 4-nitrophenol + palmitate [Lianghua 2007]
Specific activity in Penicillium expansum: 85.94 µmol/min/mg (purified extracellular lipase) [Lianghua 2007]
Localisation in Penicillium expansum: extracellular [Lianghua 2007]
Source tissue in Penicillium expansum: cell culture [Lianghua 2007]
Variants in Penicillium expansum: K202A (the mutation takes place near the active site, and may thus perturb the active site conformation) [Bian 2010]; the active site of the lipase is identified to be S132, D188, and H241 [Bian 2010]; P163A (the mutation takes place near the active site, and may thus perturb the active site conformation) [Bian 2010]; R182K (the mutation takes place near the active site, and may thus perturb the active site conformation) [Bian 2010]
Subunits in Penicillium expansum: x * 28000, SDS-PAGE [Lianghua 2007]
Molecular weight in Penicillium expansum: 28000 Da (x * 28000, SDS-PAGE) [Lianghua 2007]
pH optimum in Penicillium expansum: 8 (assay at) [Lianghua 2007]
Temperature optimum in Penicillium expansum: 37 °C (assay at) [Lianghua 2007]; 55 °C (conversion of racemic ibuprofen) [Lianghua 2007]
Crystal structure in Penicillium expansum: sitting drop vapor diffusion method, using ammonia sulfate as the precipitant at 25°C [Bian 2010]
Cloning in Penicillium expansum: expressed in Pichia pastoris [Bian 2010]
Purification in Penicillium expansum: native extracellular lipase 81.8fold from fermentation broth by anion exchange chromatography and gel filtration [Lianghua 2007]
Application in Penicillium expansum: synthesis (the enzyme shows potential in the production of optically pure ibuprofen) [Lianghua 2007]
Substrates and products in Olea europaea: triolein + H2O -> diolein + oleate [Panzanaro 2010]
Metals and ions in Olea europaea: Ca2+ (the reaction rate increases up to a CaCl2 concentration of 0.1 mM, declining above such value) [Panzanaro 2010]
Inhibitors (-) in Olea europaea: Co2+ (88% residual activity at 2 mM) [Panzanaro 2010]; Cu2+ (in the presence of 2 mM copper the activity is reduced by 76%) [Panzanaro 2010]; EDTA (82% residual activity at 10 mM) [Panzanaro 2010]; Hg2+ (76% residual activity at 2 mM) [Panzanaro 2010]; K+ (82% residual activity at 2 mM) [Panzanaro 2010]; Mg2+ (86% residual activity at 2 mM) [Panzanaro 2010]; Mn2+ (92% residual activity at 2 mM) [Panzanaro 2010]; Na+ (89% residual activity at 2 mM) [Panzanaro 2010]; Zn2+ (90% residual activity at 2 mM) [Panzanaro 2010]
Expression in Olea europaea: down-regulated (mesocarp lipase activity declines at fruit maturity (purple stage)) [Panzanaro 2010]; up-regulated (mesocarp lipase activity increases during olive development) [Panzanaro 2010]
Source tissue in Olea europaea: fruit [Panzanaro 2010]; mesocarp (lipase activity is detected in the fatty layer obtained after centrifugation of the olive mesocarp homogenate) [Panzanaro 2010]
pH optimum in Olea europaea: 5 [Panzanaro 2010]
pH range in Olea europaea: 4-6 (olive lipase is apparently not active below pH 3.0 and above pH 8.0) [Panzanaro 2010]
Thermal stability in Olea europaea: 35-45 °C (the enzyme activity is linear for more of 4 h below 35°C, while above such value, the activity rate declines after 2-3 h. A temperature of 45°C applied on fresh olives for 24 h before processing and measurement or on fatty layer samples for 1 h before the assay does not affect the lipase activity) [Panzanaro 2010]
Source tissue in Anas platyrhynchos: abdominal adipose tissue [Nie 2009b]; cerebellum [Nie 2009b]; glandular stomach [Nie 2009b]; heart [Nie 2009b]; hypothalamus [Nie 2009b]; kidney [Nie 2009b]; leg muscle [Nie 2009b]; liver [Nie 2009b]; lung [Nie 2009b]; quantitative tissue expression analysis, overview [Nie 2009b]; pectoral muscle [Nie 2009b]; pituitary gland [Nie 2009b]; small intestine [Nie 2009b]; spleen [Nie 2009b]; subcutaneous adipose tissue [Nie 2009b]; telencephalon [Nie 2009b]
Cloning in Anas platyrhynchos: ATGL gene, DNA and amino acid sequence determination and analysis, phylogenetic and tissue expression analysis [Nie 2009b]

Enzyme: EC 3.1.1.3: triacylglycerol lipase.
Protein in Cupriavidus necator: studied in [Lu 2013]
Names used in Cupriavidus necator: LipA [Lu 2013]; lipase [Lu 2013]; triacylglycerol acylhydrolase [Lu 2013]
Protein in Rhodotorula mucilaginosa: CBS 5804, lipase I and II [Muderhwa 1986]
Protein in Thermosyntropha lipolytica: strain DSM 11003, an anaerobic, thermophilic, alkali-tolerant bacterium [Salameh 2007]
Names used in Thermosyntropha lipolytica: LipA [Salameh 2007]; LipB [Salameh 2007]
Protein in Saccharolobus solfataricus: studied in [Choi 2016]
Protein in Solanum lycopersicum: cv. Momotarou [Matsui 2004]
Names used in Solanum lycopersicum: L1D1 [Matsui 2004]; lipase homologous to DAD1 [Matsui 2004]
Protein in Staphylococcus simulans: Q84EK3 [Sayari 2001]; Q84EK3 (fragment) [Frikha 2008]
Names used in Staphylococcus simulans: lipase [Sayari 2001]; SSL [Sayari 2001, Frikha 2008]
Protein in Hyalomma dromedarii: studied in [Fahmy 2004]
Names used in Hyalomma dromedarii: lipase [Fahmy 2004]
Protein in Staphylococcus warneri: SWL2, lipase 2 [van Kampen 2001]
Names used in Staphylococcus warneri: lipase 2 [van Kampen 2001]; SWL2 [van Kampen 2001]
Protein in Melopsittacus undulatus: ATGL (C6KI50) (ATGL gene) [Nie 2009b]
Names used in Melopsittacus undulatus: adipose triglyceride lipase [Nie 2009b]; ATGL [Nie 2009b]
Protein in Brassica napus: cv. Andor [Hills 1988]; L. cv. Ceres [Hills 1990]
Protein in Coturnix coturnix: ATGL (C6KI49) (ATGL gene) [Nie 2009b]
Names used in Coturnix coturnix: adipose triglyceride lipase [Nie 2009b]; ATGL [Nie 2009b]
Protein in Rhizopus japonicus: NR 400 [Suzuki 1986]; commercial product [Maruyama 2003]
Names used in Rhizopus japonicus: lipase [Maruyama 2003]
Protein in Arabidopsis thaliana: LIP1 (Q71DJ5) (precursor; gene lip1) [El-Kouhen 2005]
Names used in Arabidopsis thaliana: Lip1 [El-Kouhen 2005]; TAG lipase [El-Kouhen 2005]
Protein in Penicillium expansum: Q7LST4 (precursor; isolated from the waste of a rap oil manufactory in China) [Lianghua 2007]; Q7LST4 [Bian 2010]
Names used in Penicillium expansum: lipase [Bian 2010]
Protein in Olea europaea: cultivar Ogliarola [Panzanaro 2010]
Names used in Olea europaea: lipase [Panzanaro 2010]; triacylglycerol acylhydrolase [Panzanaro 2010]
Protein in Anas platyrhynchos: ATGL gene [Nie 2009b]
Names used in Anas platyrhynchos: adipose triglyceride lipase [Nie 2009b]; ATGL [Nie 2009b]

References:
[Hills 1988] Hills, M.J.; Murphy, D.J. Characterization of lipases from the lipid bodies and microsomal membranes of erucic acid-free oilseed-rape (Brassica napus) cotyledons (1988), Biochem. J., 249, 687-693.
[Suzuki 1986] Suzuki, M.; Yamamoto, H.; Mizugaki, M. Purification and general properties of a metal-insensitive lipase from Rhizopus japonicus NR 400 (1986), J. Biochem., 100, 1207-1213.
[Muderhwa 1986] Muderhwa, J.M.; Ratomahenina, R.; Pina, M.; Graille, J.; Galzy, P. Purification and properties of the lipases from Rhodotorula pilimanae Hedrick and Burke (1986), Appl. Microbiol. Biotechnol., 23, 348-354.
[Hills 1990] Hills, M.J.; Mukherjee, K.D. Triacylglycerol lipase from rape (Brassica napus L.) suitable for biotechnological purposes (1990), Appl. Biochem. Biotechnol., 26, 1-10.
[van Kampen 2001] van Kampen, M.D.; Rosenstein, R.; Gotz, F.; Egmond, M.R. Cloning, purification and characterisation of Staphylococcus warneri lipase 2 (2001), Biochim. Biophys. Acta, 1544, 229-241.
[Sayari 2001] Sayari, A.; Agrebi, N.; Jaoua, S.; Gargouri, Y. Biochemical and molecular characterization of Staphylococcus simulans lipase (2001), Biochimie, 83, 863-871.
[Maruyama 2003] Maruyama, T.; Nakajima, M.; Kondo, H.; Kawasaki, K.; Seki, M.; Goto, M. Can lipases hydrolyze a peptide bond? (2003), Enzyme Microb. Technol., 32, 655-657.
[Fahmy 2004] Fahmy, A.S.; Abdel-Gany, S.S.; Mohamed, T.M.; Mohamed, S.A. Esterase and lipase in camel tick Hyalomma dromedarii (Acari: Ixodidae) during embryogenesis (2004), Comp. Biochem. Physiol. B, 137B, 159-168.
[Matsui 2004] Matsui, K.; Fukutomi, S.; Ishii, M.; Kajiwara, T. A tomato lipase homologous to DAD1 (LeLID1) is induced in post-germinative growing stage and encodes a triacylglycerol lipase (2004), FEBS Lett., 569, 195-200.
[El-Kouhen 2005] El-Kouhen, K.; Blangy, S.; Ortiz, E.; Gardies, A.M.; Ferte, N.; Arondel, V. Identification and characterization of a triacylglycerol lipase in Arabidopsis homologous to mammalian acid lipases (2005), FEBS Lett., 579, 6067-6073.
[Lianghua 2007] Lianghua, T.; Liming, X.; Min, S.; Huaying, G. Purification and application of a lipase from Penicillium expansum PED-03 (2007), Appl. Biochem. Biotechnol., 142, 194-199.
[Salameh 2007] Salameh, M.A.; Wiegel, J. Purification and characterization of two highly thermophilic alkaline lipases from Thermosyntropha lipolytica (2007), Appl. Environ. Microbiol., 73, 7725-7731.
[Frikha 2008] Frikha, F.; Ladjimi, M.; Gargouri, Y.; Miled, N. 3-D structure modelling of the Staphylococcus simulans lipase: conformational changes, substrate specificity and novel structural features (2008), FEMS Microbiol. Lett., 286, 207-221.
[Nie 2009b] Nie, Q.; Hu, Y.; Xie, L.; Zhang, C.; Shen, X.; Zhang, X. Identification and characterization of adipose triglyceride lipase (ATGL) gene in birds (2009), Mol. Biol. Rep., 37, 3487-3493.
[Panzanaro 2010] Panzanaro, S.; Nutricati, E.; Miceli, A.; De Bellis, L. Biochemical characterization of a lipase from olive fruit (Olea europaea L.) (2010), Plant Physiol. Biochem., 48, 741-745.
[Bian 2010] Bian, C.; Yuan, C.; Chen, L.; Meehan, E.; Jiang, L.; Huang, Z.; Lin, L.; Huang, M. Crystal structure of a triacylglycerol lipase from Penicillum expansum at 1.3 A determined by sulfur SAD (2010), Proteins Struct. Funct. Bioinform., 78, 1601-1605.
[Lu 2013] Lu, J.; Brigham, C.J.; Rha, C.; Sinskey, A.J. Characterization of an extracellular lipase and its chaperone from Ralstonia eutropha H16 (2013), Appl. Microbiol. Biotechnol., 97, 2443-2454.
[Choi 2016] Choi, Y.-H.; Park, Y.-J.; Yoon, S.-j.; Lee, H.-B. Purification and characterization of a new inducible thermostable extracellular lipolytic enzyme from the thermophilic archaeon Sulfolobus solfataricus P1 (2016), J. Mol. Catal. B, 124, 11-19.